CDC3 (SGD:S000004306)
GO-CAM causal activity model. Organism: Saccharomyces cerevisiae S288C.

Annotated activities:
- CDC3 has GTP binding [direct assay: PMID 14597621]
- CDC3 acts in mitotic cytokinesis [mutant phenotype: PMID 4950437]
- CDC3 acts in septin ring assembly [mutant phenotype: PMID 15282341]
- CDC3 acts in septin ring disassembly [mutant phenotype: PMID 12429908]
- CDC3 has phosphatidylinositol-4-phosphate binding [direct assay: PMID 12665577]
- CDC3 has phosphatidylinositol-5-phosphate binding [direct assay: PMID 12665577]
- CDC3 has structural constituent of cytoskeleton [direct assay: PMID 22144691]
Other statements:
- CDC3 (located in ascospore wall) [direct assay: PMID 8636217]
- CDC3 (located in cellular bud neck septin ring) [direct assay: PMID 1993729]
- CDC3 (located in cellular bud neck) [high throughput direct assay: PMID 26928762]
- CDC3 (located in mating projection base) [direct assay: PMID 8791410]
- CDC3 (located in prospore membrane) [direct assay: PMID 18826657]
- CDC3 (located in septin filament array) [direct assay: PMID 15282341]
- CDC3 (part of septin complex) [direct assay: PMID 18550837]